Reaction: H(+) + pyruvate + (Z)-2-(indol-3-yl)-1-thioacetohydroximate + NH4(+) = S-(Indolylmethylthiohydroximoyl)-L-cysteine + H2O
Mass and charge balanced.
Compounds:
- H(+) (MNXM1; mnx:PROTON), H, charge 1, SMILES [H+]
- pyruvate (MNXM23; chebi:15361), C3H3O3, charge -1, SMILES CC(=O)C(=O)[O-]
- (Z)-2-(indol-3-yl)-1-thioacetohydroximate (MNXM5185; chebi:187899), C10H9N2OS, charge -1, SMILES O/N=C(\[S-])CC1=CNC2=C1C=CC=C2
- NH4(+) (MNXM729302; chebi:28938), H4N, charge 1, SMILES [H][N+]([H])([H])[H]
- S-(Indolylmethylthiohydroximoyl)-L-cysteine (MNXM735008; chebi:80546), C13H15N3O3S, charge 0, SMILES N[C@@H](CS/C(CC1=CNC2=C1C=CC=C2)=N\O)C(=O)O
- H2O (WATER; mnx:WATER), H2O, charge 0, SMILES [H]O[H]

The same reaction in each source database:
- KEGG: S-(Indolylmethylthiohydroximoyl)-L-cysteine + H2O <=> Indolylmethylthiohydroximate + Pyruvate + Ammonia
- MetaCyc: (Z)-1-(L-cystein-S-yl)-N-hydroxy-2-(1H-indol-3-yl)ethan-1-imine + H2O => (Z)-2-(1H-indol-3-yl)-1-thioacetohydroximate + pyruvate + ammonium + H+
- ModelSEED: H2O + S-(Indolylmethylthiohydroximoyl)-L-cysteine = NH3 + Pyruvate + H+ + Indolylmethylthiohydroximate
- ModelSEED: H2O + S-(Indolylmethylthiohydroximoyl)-L-cysteine = Pyruvate + H+ + Indolylmethylthiohydroximate + NH4+

Names: R08170; RXN-8071; rxn1307_r; rxn1307_m; cysteine-S-conjugate beta-lyase
EC numbers: 4.4.1.-; 4.4.1.13 (cysteine-S-conjugate beta-lyase)
Source identifiers: KEGG R08170, MetaCyc RXN-19586, ModelSEED rxn12019, ModelSEED rxn33023, ModelSEED rxn33036, ModelSEED rxn44610
MetaNetX MNXR150174
